Protein: TRIM24 (tripartite motif containing 24)
Species: Homo sapiens
Database: PhosphoSitePlus regulatory sites
Protein type: EC 2.3.2.27; KINASE; Kinase, protein; Nuclear receptor co-regulator; Protein kinase, atypical; Transcription, coactivator/corepressor; Tumor suppressor; UBIQUITIN LIGASE; Ubiquitin conjugating system; Ubiquitin ligase
UniProt: O15164

Modified sites with a known effect (4):
- K723 sumoylation: MLEPIRIkQENSGPP | process: cell adhesion, induced; transcription, altered | PMID 29523690
- K741 sumoylation: DFPVVIVkQESDEES | process: cell adhesion, induced; transcription, altered | PMID 29523690
- S768 phosphorylation: TSLLLNSsQSSTSEE | function: protein degradation; molecular association, regulation; phosphorylation | process: DNA repair, induced | protein binding: MRE11A (induced); p53 (disrupted) | other binding: DNA (induced) | note: induces H2AX phosphorylation | PMID 24820418; 36550358
- S808 phosphorylation: KSEWLDPsQKSPLHV | function: molecular association, regulation; phosphorylation | process: DNA repair, induced | protein binding: MRE11A (induced) | other binding: DNA (induced) | note: induces H2AX phosphorylation | PMID 36550358
